Organism: Saccharomyces cerevisiae S288C

Components:
- THP2 (THO complex subunit THP2, UniProt O13539)
- HPR1 (THO complex subunit HPR1, UniProt P17629)
- MFT1 (THO complex subunit MFT1, UniProt P33441)
- THO2 (THO complex subunit 2, UniProt P53552)
- TEX1 (Protein TEX1, UniProt P53851)
- SUB2 (ATP-dependent RNA helicase SUB2, UniProt Q07478)
- YRA1 (RNA annealing protein YRA1, UniProt Q12159)

EC: 3.6.4.13
Rhea reactions: RHEA:13065, RHEA:13065
PDB structures: 5SUP, 7LUV
EMDB maps: EMD-23527
Evidence: physical interaction evidence used in manual assertion (ECO:0000353); intact:EBI-2531141
References: PMID 28059701, PMID 11979277, PMID 33787496

Complex: TREX complex
Complex Portal accession: CPX-1793
Also called: TRanscription/EXport complex; TREX/THO complex

Couples transcription elongation by RNA polymerase II to mRNA export. Associates with the polymerase and travels with it along the length of the transcribed gene. TREX is composed of the THO transcription elongation complex (CPX-1792) as well as other proteins that couple THO to mRNA export proteins.

Properties: THO2 acts as a scaffold upon which other THO constituents assemble. Tho2 N-terminal helical bundle binds to a four helix bundle, formed by two pairs of anti-parallel helices contributed by MFT1 and THP2, respectively. The THO2 central region is embraced by a bi-lobed HPR1. The THO2 C-terminus folds into an alpha solenoid structure, which binds the TEX1 beta-propeller at its center and stabilizes a semi-open SUB2 ATPase at its C-terminal end.

Gene Ontology: mRNA export from nucleus (GO:0006406); DNA binding (GO:0003677); mRNA binding (GO:0003729); transcription elongation from RNA polymerase II promoter (GO:0006368); transcription export complex (GO:0000346)